Glycerophospholipid Metabolism in Escherichia coli O127:H6 str. E2348/69 (part 2 of 2)
Subsystem of iE2348C_1286, a genome-scale metabolic model of Escherichia coli O127:H6 str. E2348/69. It holds 246 reactions and 24 genes.

123. Lysophospholipase L2 (2-acylglycerophosphoglycerol, n-C16:1) (LPLIPAL2G161)
   2-Acyl-sn-glycero-3-phosphoglycerol (n-C16:1) + H2O => Glycerophosphoglycerol + H+ + Hexadecenoate (n-C16:1)  (cytosol)
   Genes: E2348C_RS22140

124. Lysophospholipase L2 (2-acylglycerophosphoglycerol, n-C18:0) (LPLIPAL2G180)
   2-Acyl-sn-glycero-3-phosphoglycerol (n-C18:0) + H2O => Glycerophosphoglycerol + H+ + Octadecanoate (n-C18:0)  (cytosol)
   Genes: E2348C_RS22140

125. Lysophospholipase L2 (2-acylglycerophosphoglycerol, n-C18:1) (LPLIPAL2G181)
   2-Acyl-sn-glycero-3-phosphoglycerol (n-C18:1) + H2O => Glycerophosphoglycerol + H+ + Octadecenoate (n-C18:1)  (cytosol)
   Genes: E2348C_RS22140

126. Phosphatidylglycerol phosphate phosphatase (periplasm, n-C14:1) (PGPP141pp)
   H2O + Phosphatidylglycerophosphate (ditetradec-7-enoyl, n-C14:1) => Phosphatidylglycerol (ditetradec-7-enoyl, n-C14:1) + Phosphate  (periplasm)
   Genes: E2348C_RS01855 or E2348C_RS07820

127. Phospholipase A1 (phosphatidylglycerol, n-C14:1) (periplasm) (PLIPA1G141pp)
   H2O + Phosphatidylglycerol (ditetradec-7-enoyl, n-C14:1) => 2-Acyl-sn-glycero-3-phosphoglycerol (n-C14:1) + H+ + Tetradecenoate (n-C14:1)  (periplasm)
   Genes: E2348C_RS22115

128. Phospholipase A2 (phosphatidylglycerol, n-C14:1) (periplasm) (PLIPA2G141pp)
   H2O + Phosphatidylglycerol (ditetradec-7-enoyl, n-C14:1) => 1-Acyl-sn-glycero-3-phosphoglycerol (n-C14:1) + H+ + Tetradecenoate (n-C14:1)  (periplasm)
   Genes: E2348C_RS22115

129. Lysophospholipase L1 (2-acylglycerophosphoglycerol, n-C14:1) (periplasm) (LPLIPAL1G141pp)
   1-Acyl-sn-glycero-3-phosphoglycerol (n-C14:1) + H2O => Glycerophosphoglycerol + H+ + Tetradecenoate (n-C14:1)  (periplasm)
   Genes: E2348C_RS02275

130. Glycerophosphodiester phosphodiesterase (Glycerophosphoglycerol) (GPDDA4pp), EC 3.1.4.46
   Glycerophosphoglycerol + H2O => Glycerol 3-phosphate + Glycerol + H+  (periplasm)
   Genes: E2348C_RS12775

131. Cardiolipin synthase (periplasmic, n-C12:0) (CLPNS120pp)
   2 Phosphatidylglycerol (didodecanoyl, n-C12:0) <=> Cardiolipin (tetradodecanoyl, n-C12:0) + Glycerol  (periplasm)
   Genes: E2348C_RS03970 or E2348C_RS07315

132. Cardiolipin hydrolase (periplasm, n-C12:0) (CLPNH120pp)
   Cardiolipin (tetradodecanoyl, n-C12:0) + H2O => H+ + 1,2-didodecanoyl-sn-glycerol 3-phosphate + Phosphatidylglycerol (didodecanoyl, n-C12:0)  (periplasm)

133. Phospholipase A2 (phosphatidate, n-C12:0) (periplasm) (PLIPA2A120pp), EC 3.1.1.4
   H2O + 1,2-didodecanoyl-sn-glycerol 3-phosphate => 1-dodecanoyl-sn-glycerol 3-phosphate + Dodecanoate (n-C12:0) + H+  (periplasm)
   Genes: E2348C_RS22115

134. Lysophospholipase L1 (2-acylglycerophosphotidate, n-C12:0) (periplasm) (LPLIPAL1A120pp), EC 3.1.1.5
   1-dodecanoyl-sn-glycerol 3-phosphate + H2O => Dodecanoate (n-C12:0) + Glycerol 3-phosphate + H+  (periplasm)
   Genes: E2348C_RS02275

135. Phosphatidate phosphatase (periplasmic, n-C12:0) (PAPA120pp)
   H2O + 1,2-didodecanoyl-sn-glycerol 3-phosphate => 1,2-Diacyl-sn-glycerol (didodecanoyl, n-C12:0) + Phosphate  (periplasm)
   Genes: E2348C_RS07820

136. Phospholipase A1 (phosphatidate, n-C12:0) (periplasm) (PLIPA1A120pp), EC 3.1.1.32
   H2O + 1,2-didodecanoyl-sn-glycerol 3-phosphate => 2-dodecanoyl-sn-glycerol 3-phosphate + Dodecanoate (n-C12:0)  (periplasm)
   Genes: E2348C_RS22115

137. Phospholipase A1 (phosphatidylglycerol, n-C12:0) (periplasm) (PLIPA1G120pp)
   H2O + Phosphatidylglycerol (didodecanoyl, n-C12:0) => 2-Acyl-sn-glycero-3-phosphoglycerol (n-C12:0) + Dodecanoate (n-C12:0) + H+  (periplasm)
   Genes: E2348C_RS22115

138. Phospholipase A2 (phosphatidylglycerol, n-C12:0) (periplasm) (PLIPA2G120pp)
   H2O + Phosphatidylglycerol (didodecanoyl, n-C12:0) => 1-Acyl-sn-glycero-3-phosphoglycerol (n-C12:0) + Dodecanoate (n-C12:0) + H+  (periplasm)
   Genes: E2348C_RS22115

139. Lysophospholipase L1 (2-acylglycerophosphoglycerol, n-C12:0) (periplasm) (LPLIPAL1G120pp)
   1-Acyl-sn-glycero-3-phosphoglycerol (n-C12:0) + H2O => Dodecanoate (n-C12:0) + Glycerophosphoglycerol + H+  (periplasm)
   Genes: E2348C_RS02275

140. Cardiolipin synthase (periplasmic, n-C14:0) (CLPNS140pp)
   2 Phosphatidylglycerol (ditetradecanoyl, n-C14:0) <=> Cardiolipin (tetratetradecanoyl, n-C14:0) + Glycerol  (periplasm)
   Genes: E2348C_RS07315 or E2348C_RS03970

141. Cardiolipin hydrolase (periplasm, n-C14:0) (CLPNH140pp)
   Cardiolipin (tetratetradecanoyl, n-C14:0) + H2O => H+ + 1,2-ditetradecanoyl-sn-glycerol 3-phosphate + Phosphatidylglycerol (ditetradecanoyl, n-C14:0)  (periplasm)

142. Phospholipase A2 (phosphatidate, n-C14:0) (periplasm) (PLIPA2A140pp), EC 3.1.1.4
   H2O + 1,2-ditetradecanoyl-sn-glycerol 3-phosphate => 1-tetradecanoyl-sn-glycerol 3-phosphate + H+ + Tetradecanoate (n-C14:0)  (periplasm)
   Genes: E2348C_RS22115

143. Lysophospholipase L1 (2-acylglycerophosphotidate, n-C14:0) (periplasm) (LPLIPAL1A140pp), EC 3.1.1.5
   1-tetradecanoyl-sn-glycerol 3-phosphate + H2O => Glycerol 3-phosphate + H+ + Tetradecanoate (n-C14:0)  (periplasm)
   Genes: E2348C_RS02275

144. Phosphatidate phosphatase (periplasmic, n-C14:0) (PAPA140pp)
   H2O + 1,2-ditetradecanoyl-sn-glycerol 3-phosphate => 1,2-Diacyl-sn-glycerol (ditetradecanoyl, n-C14:0) + Phosphate  (periplasm)
   Genes: E2348C_RS07820

145. Phospholipase A1 (phosphatidate, n-C14:0) (periplasm) (PLIPA1A140pp), EC 3.1.1.32
   H2O + 1,2-ditetradecanoyl-sn-glycerol 3-phosphate => 2-tetradecanoyl-sn-glycerol 3-phosphate + Tetradecanoate (n-C14:0)  (periplasm)
   Genes: E2348C_RS22115

146. Phospholipase A1 (phosphatidylglycerol, n-C14:0) (periplasm) (PLIPA1G140pp)
   H2O + Phosphatidylglycerol (ditetradecanoyl, n-C14:0) => 2-Acyl-sn-glycero-3-phosphoglycerol (n-C14:0) + H+ + Tetradecanoate (n-C14:0)  (periplasm)
   Genes: E2348C_RS22115

147. Phospholipase A2 (phosphatidylglycerol, n-C14:0) (periplasm) (PLIPA2G140pp)
   H2O + Phosphatidylglycerol (ditetradecanoyl, n-C14:0) => 1-Acyl-sn-glycero-3-phosphoglycerol (n-C14:0) + H+ + Tetradecanoate (n-C14:0)  (periplasm)
   Genes: E2348C_RS22115

148. Lysophospholipase L1 (2-acylglycerophosphoglycerol, n-C14:0) (periplasm) (LPLIPAL1G140pp)
   1-Acyl-sn-glycero-3-phosphoglycerol (n-C14:0) + H2O => Glycerophosphoglycerol + H+ + Tetradecanoate (n-C14:0)  (periplasm)
   Genes: E2348C_RS02275

149. Cardiolipin synthase (periplasmic, n-C14:1) (CLPNS141pp)
   2 Phosphatidylglycerol (ditetradec-7-enoyl, n-C14:1) <=> Cardiolipin (tetratetradec-7-enoyl, n-C14:1) + Glycerol  (periplasm)
   Genes: E2348C_RS03970 or E2348C_RS07315

150. Cardiolipin hydrolase (periplasm, n-C14:1) (CLPNH141pp)
   Cardiolipin (tetratetradec-7-enoyl, n-C14:1) + H2O => H+ + 1,2-ditetradec-7-enoyl-sn-glycerol 3-phosphate + Phosphatidylglycerol (ditetradec-7-enoyl, n-C14:1)  (periplasm)

151. Phospholipase A2 (phosphatidate, n-C14:1) (periplasm) (PLIPA2A141pp), EC 3.1.1.4
   H2O + 1,2-ditetradec-7-enoyl-sn-glycerol 3-phosphate => 1-tetradec-7-enoyl-sn-glycerol 3-phosphate + H+ + Tetradecenoate (n-C14:1)  (periplasm)
   Genes: E2348C_RS22115

152. Lysophospholipase L1 (2-acylglycerophosphotidate, n-C14:1) (periplasm) (LPLIPAL1A141pp), EC 3.1.1.5
   1-tetradec-7-enoyl-sn-glycerol 3-phosphate + H2O => Glycerol 3-phosphate + H+ + Tetradecenoate (n-C14:1)  (periplasm)
   Genes: E2348C_RS02275

153. Phosphatidate phosphatase (periplasmic, n-C14:1) (PAPA141pp)
   H2O + 1,2-ditetradec-7-enoyl-sn-glycerol 3-phosphate => 1,2-Diacyl-sn-glycerol (ditetradec-7-enoyl, n-C14:1) + Phosphate  (periplasm)
   Genes: E2348C_RS07820

154. Phospholipase A1 (phosphatidate, n-C14:1) (periplasm) (PLIPA1A141pp), EC 3.1.1.32
   H2O + 1,2-ditetradec-7-enoyl-sn-glycerol 3-phosphate => 2-tetradec-7-enoyl-sn-glycerol 3-phosphate + Tetradecenoate (n-C14:1)  (periplasm)
   Genes: E2348C_RS22115

155. Cardiolipin synthase (periplasmic, n-C16:0) (CLPNS160pp)
   2 Phosphatidylglycerol (dihexadecanoyl, n-C16:0) <=> Cardiolipin (tetrahexadecanoyl, n-C16:0) + Glycerol  (periplasm)
   Genes: E2348C_RS03970 or E2348C_RS07315

156. Cardiolipin hydrolase (periplasm, n-C16:0) (CLPNH160pp)
   Cardiolipin (tetrahexadecanoyl, n-C16:0) + H2O => H+ + 1,2-dihexadecanoyl-sn-glycerol 3-phosphate + Phosphatidylglycerol (dihexadecanoyl, n-C16:0)  (periplasm)

157. Phospholipase A2 (phosphatidate, n-C16:0) (periplasm) (PLIPA2A160pp), EC 3.1.1.4
   H2O + 1,2-dihexadecanoyl-sn-glycerol 3-phosphate => 1-hexadecanoyl-sn-glycerol 3-phosphate + H+ + Hexadecanoate (n-C16:0)  (periplasm)
   Genes: E2348C_RS22115

158. Lysophospholipase L1 (2-acylglycerophosphotidate, n-C16:0) (periplasm) (LPLIPAL1A160pp), EC 3.1.1.5
   1-hexadecanoyl-sn-glycerol 3-phosphate + H2O => Glycerol 3-phosphate + H+ + Hexadecanoate (n-C16:0)  (periplasm)
   Genes: E2348C_RS02275

159. Phosphatidate phosphatase (periplasmic, n-C16:0) (PAPA160pp), EC 3.1.3.4
   H2O + 1,2-dihexadecanoyl-sn-glycerol 3-phosphate => 1,2-Diacyl-sn-glycerol (dihexadecanoyl, n-C16:0) + Phosphate  (periplasm)
   Genes: E2348C_RS07820

160. Phospholipase A1 (phosphatidate, n-C16:0) (periplasm) (PLIPA1A160pp), EC 3.1.1.32
   H2O + 1,2-dihexadecanoyl-sn-glycerol 3-phosphate => 2-hexadecanoyl-sn-glycerol 3-phosphate + Hexadecanoate (n-C16:0)  (periplasm)
   Genes: E2348C_RS22115

161. Phospholipase A1 (phosphatidylglycerol, n-C16:0) (periplasm) (PLIPA1G160pp)
   H2O + Phosphatidylglycerol (dihexadecanoyl, n-C16:0) => 2-Acyl-sn-glycero-3-phosphoglycerol (n-C16:0) + H+ + Hexadecanoate (n-C16:0)  (periplasm)
   Genes: E2348C_RS22115

162. Phospholipase A2 (phosphatidylglycerol, n-C16:0) (periplasm) (PLIPA2G160pp)
   H2O + Phosphatidylglycerol (dihexadecanoyl, n-C16:0) => 1-Acyl-sn-glycero-3-phosphoglycerol (n-C16:0) + H+ + Hexadecanoate (n-C16:0)  (periplasm)
   Genes: E2348C_RS22115

163. Lysophospholipase L1 (2-acylglycerophosphoglycerol, n-C16:0) (periplasm) (LPLIPAL1G160pp)
   1-Acyl-sn-glycero-3-phosphoglycerol (n-C16:0) + H2O => Glycerophosphoglycerol + H+ + Hexadecanoate (n-C16:0)  (periplasm)
   Genes: E2348C_RS02275

164. Cardiolipin synthase (periplasmic, n-C16:1) (CLPNS161pp)
   2 Phosphatidylglycerol (dihexadec-9-enoyl, n-C16:1) <=> Cardiolipin (tetrahexadec-9-enoyl, n-C16:1) + Glycerol  (periplasm)
   Genes: E2348C_RS07315 or E2348C_RS03970

165. Cardiolipin hydrolase (periplasm, n-C16:1) (CLPNH161pp)
   Cardiolipin (tetrahexadec-9-enoyl, n-C16:1) + H2O => H+ + 1,2-dihexadec-9-enoyl-sn-glycerol 3-phosphate + Phosphatidylglycerol (dihexadec-9-enoyl, n-C16:1)  (periplasm)

166. Phosphatidate phosphatase (periplasmic, n-C16:1) (PAPA161pp)
   H2O + 1,2-dihexadec-9-enoyl-sn-glycerol 3-phosphate => 1,2-Diacyl-sn-glycerol (dihexadec-9-enoyl, n-C16:1) + Phosphate  (periplasm)
   Genes: E2348C_RS07820

167. Phospholipase A1 (phosphatidate, n-C16:1) (periplasm) (PLIPA1A161pp)
   H2O + 1,2-dihexadec-9-enoyl-sn-glycerol 3-phosphate => 2-hexadec-9-enoyl-sn-glycerol 3-phosphate + Hexadecenoate (n-C16:1)  (periplasm)
   Genes: E2348C_RS22115

168. Phospholipase A2 (phosphatidate, n-C16:1) (periplasm) (PLIPA2A161pp)
   H2O + 1,2-dihexadec-9-enoyl-sn-glycerol 3-phosphate => 1-hexadec-9-enoyl-sn-glycerol 3-phosphate + H+ + Hexadecenoate (n-C16:1)  (periplasm)
   Genes: E2348C_RS22115

169. Lysophospholipase L1 (2-acylglycerophosphotidate, n-C16:1) (periplasm) (LPLIPAL1A161pp)
   1-hexadec-9-enoyl-sn-glycerol 3-phosphate + H2O => Glycerol 3-phosphate + H+ + Hexadecenoate (n-C16:1)  (periplasm)
   Genes: E2348C_RS02275

170. Phospholipase A1 (phosphatidylglycerol, n-C16:1) (periplasm) (PLIPA1G161pp)
   H2O + Phosphatidylglycerol (dihexadec-9-enoyl, n-C16:1) => 2-Acyl-sn-glycero-3-phosphoglycerol (n-C16:1) + H+ + Hexadecenoate (n-C16:1)  (periplasm)
   Genes: E2348C_RS22115

171. Phospholipase A2 (phosphatidylglycerol, n-C16:1) (periplasm) (PLIPA2G161pp)
   H2O + Phosphatidylglycerol (dihexadec-9-enoyl, n-C16:1) => 1-Acyl-sn-glycero-3-phosphoglycerol (n-C16:1) + H+ + Hexadecenoate (n-C16:1)  (periplasm)
   Genes: E2348C_RS22115

172. Lysophospholipase L1 (2-acylglycerophosphoglycerol, n-C16:1) (periplasm) (LPLIPAL1G161pp)
   1-Acyl-sn-glycero-3-phosphoglycerol (n-C16:1) + H2O => Glycerophosphoglycerol + H+ + Hexadecenoate (n-C16:1)  (periplasm)
   Genes: E2348C_RS02275

173. Cardiolipin synthase (periplasmic, n-C18:0) (CLPNS180pp)
   2 Phosphatidylglycerol (dioctadecanoyl, n-C18:0) <=> Cardiolipin (tetraoctadecanoyl, n-C18:0) + Glycerol  (periplasm)
   Genes: E2348C_RS03970 or E2348C_RS07315

174. Cardiolipin hydrolase (periplasm, n-C18:0) (CLPNH180pp)
   Cardiolipin (tetraoctadecanoyl, n-C18:0) + H2O => H+ + 1,2-dioctadecanoyl-sn-glycerol 3-phosphate + Phosphatidylglycerol (dioctadecanoyl, n-C18:0)  (periplasm)

175. Phosphatidate phosphatase (periplasmic, n-C18:0) (PAPA180pp)
   H2O + 1,2-dioctadecanoyl-sn-glycerol 3-phosphate => 1,2-Diacyl-sn-glycerol (dioctadecanoyl, n-C18:0) + Phosphate  (periplasm)
   Genes: E2348C_RS07820

176. Phospholipase A2 (phosphatidate, n-C18:0) (periplasm) (PLIPA2A180pp), EC 3.1.1.4
   H2O + 1,2-dioctadecanoyl-sn-glycerol 3-phosphate => 1-octadecanoyl-sn-glycerol 3-phosphate + H+ + Octadecanoate (n-C18:0)  (periplasm)
   Genes: E2348C_RS22115

177. Lysophospholipase L1 (2-acylglycerophosphotidate, n-C18:0) (periplasm) (LPLIPAL1A180pp), EC 3.1.1.5
   1-octadecanoyl-sn-glycerol 3-phosphate + H2O => Glycerol 3-phosphate + H+ + Octadecanoate (n-C18:0)  (periplasm)
   Genes: E2348C_RS02275

178. Phospholipase A1 (phosphatidate, n-C18:0) (periplasm) (PLIPA1A180pp), EC 3.1.1.32
   H2O + 1,2-dioctadecanoyl-sn-glycerol 3-phosphate => 2-octadecanoyl-sn-glycerol 3-phosphate + Octadecanoate (n-C18:0)  (periplasm)
   Genes: E2348C_RS22115

179. Phospholipase A1 (phosphatidylglycerol, n-C18:0) (periplasm) (PLIPA1G180pp)
   H2O + Phosphatidylglycerol (dioctadecanoyl, n-C18:0) => 2-Acyl-sn-glycero-3-phosphoglycerol (n-C18:0) + H+ + Octadecanoate (n-C18:0)  (periplasm)
   Genes: E2348C_RS22115

180. Phospholipase A2 (phosphatidylglycerol, n-C18:0) (periplasm) (PLIPA2G180pp)
   H2O + Phosphatidylglycerol (dioctadecanoyl, n-C18:0) => 1-Acyl-sn-glycero-3-phosphoglycerol (n-C18:0) + H+ + Octadecanoate (n-C18:0)  (periplasm)
   Genes: E2348C_RS22115

181. Lysophospholipase L1 (2-acylglycerophosphoglycerol, n-C18:0) (periplasm) (LPLIPAL1G180pp)
   1-Acyl-sn-glycero-3-phosphoglycerol (n-C18:0) + H2O => Glycerophosphoglycerol + H+ + Octadecanoate (n-C18:0)  (periplasm)
   Genes: E2348C_RS02275

182. Cardiolipin synthase (periplasmic, n-C18:1) (CLPNS181pp)
   2 Phosphatidylglycerol (dioctadec-11-enoyl, n-C18:1) <=> Cardiolipin (tetraoctadec-11-enoyl, n-C18:1) + Glycerol  (periplasm)
   Genes: E2348C_RS03970 or E2348C_RS07315

183. Cardiolipin hydrolase (periplasm, n-C18:1) (CLPNH181pp)
   Cardiolipin (tetraoctadec-11-enoyl, n-C18:1) + H2O => H+ + 1,2-dioctadec-11-enoyl-sn-glycerol 3-phosphate + Phosphatidylglycerol (dioctadec-11-enoyl, n-C18:1)  (periplasm)

184. Phosphatidate phosphatase (periplasmic, n-C18:1) (PAPA181pp)
   H2O + 1,2-dioctadec-11-enoyl-sn-glycerol 3-phosphate => 1,2-Diacyl-sn-glycerol (dioctadec-11-enoyl, n-C18:1) + Phosphate  (periplasm)
   Genes: E2348C_RS07820

185. Phospholipase A2 (phosphatidate, n-C18:1) (periplasm) (PLIPA2A181pp)
   H2O + 1,2-dioctadec-11-enoyl-sn-glycerol 3-phosphate => 1-octadec-11-enoyl-sn-glycerol 3-phosphate + H+ + Octadecenoate (n-C18:1)  (periplasm)
   Genes: E2348C_RS22115

186. Lysophospholipase L1 (2-acylglycerophosphotidate, n-C18:1) (periplasm) (LPLIPAL1A181pp)
   1-octadec-11-enoyl-sn-glycerol 3-phosphate + H2O => Glycerol 3-phosphate + H+ + Octadecenoate (n-C18:1)  (periplasm)
   Genes: E2348C_RS02275

187. Phospholipase A1 (phosphatidate, n-C18:1) (periplasm) (PLIPA1A181pp)
   H2O + 1,2-dioctadec-11-enoyl-sn-glycerol 3-phosphate => 2-octadec-11-enoyl-sn-glycerol 3-phosphate + Octadecenoate (n-C18:1)  (periplasm)
   Genes: E2348C_RS22115

188. Phospholipase A1 (phosphatidylglycerol, n-C18:1) (periplasm) (PLIPA1G181pp)
   H2O + Phosphatidylglycerol (dioctadec-11-enoyl, n-C18:1) => 2-Acyl-sn-glycero-3-phosphoglycerol (n-C18:1) + H+ + Octadecenoate (n-C18:1)  (periplasm)
   Genes: E2348C_RS22115

189. Phospholipase A2 (phosphatidylglycerol, n-C18:1) (periplasm) (PLIPA2G181pp)
   H2O + Phosphatidylglycerol (dioctadec-11-enoyl, n-C18:1) => 1-Acyl-sn-glycero-3-phosphoglycerol (n-C18:1) + H+ + Octadecenoate (n-C18:1)  (periplasm)
   Genes: E2348C_RS22115

190. Lysophospholipase L1 (2-acylglycerophosphoglycerol, n-C18:1) (periplasm) (LPLIPAL1G181pp)
   1-Acyl-sn-glycero-3-phosphoglycerol (n-C18:1) + H2O => Glycerophosphoglycerol + H+ + Octadecenoate (n-C18:1)  (periplasm)
   Genes: E2348C_RS02275

191. Phosphatidylglycerol phosphate phosphatase (periplasm, n-C16:1) (PGPP161pp), EC 3.1.3.27
   H2O + Phosphatidylglycerophosphate (dihexadec-9-enoyl, n-C16:1) => Phosphatidylglycerol (dihexadec-9-enoyl, n-C16:1) + Phosphate  (periplasm)
   Genes: E2348C_RS01855 or E2348C_RS07820

192. Phosphatidylglycerol phosphate phosphatase (periplasm, n-C16:0) (PGPP160pp), EC 3.1.3.27
   H2O + Phosphatidylglycerophosphate (dihexadecanoyl, n-C16:0) => Phosphatidylglycerol (dihexadecanoyl, n-C16:0) + Phosphate  (periplasm)
   Genes: E2348C_RS01855 or E2348C_RS07820

193. Phosphatidylglycerol phosphate phosphatase (periplasm, n-C18:0) (PGPP180pp), EC 3.1.3.27
   H2O + Phosphatidylglycerophosphate (dioctadecanoyl, n-C18:0) => Phosphatidylglycerol (dioctadecanoyl, n-C18:0) + Phosphate  (periplasm)
   Genes: E2348C_RS01855 or E2348C_RS07820

194. Phosphatidylglycerol phosphate phosphatase (periplasm, n-C18:1) (PGPP181pp), EC 3.1.3.27
   H2O + Phosphatidylglycerophosphate (dioctadec-11-enoyl, n-C18:1) => Phosphatidylglycerol (dioctadec-11-enoyl, n-C18:1) + Phosphate  (periplasm)
   Genes: E2348C_RS01855 or E2348C_RS07820

195. Phosphatidylglycerol phosphate phosphatase (periplasm, n-C14:0) (PGPP140pp)
   H2O + Phosphatidylglycerophosphate (ditetradecanoyl, n-C14:0) => Phosphatidylglycerol (ditetradecanoyl, n-C14:0) + Phosphate  (periplasm)
   Genes: E2348C_RS01855 or E2348C_RS07820

196. Phospholipase A2 (phosphatidylethanolamine, n-C18:0) (periplasm) (PLIPA2E180pp)
   H2O + Phosphatidylethanolamine (dioctadecanoyl, n-C18:0) => 1-Acyl-sn-glycero-3-phosphoethanolamine (n-C18:0) + H+ + Octadecanoate (n-C18:0)  (periplasm)
   Genes: E2348C_RS22115

197. Lysophospholipase L1 (2-acylglycerophosphoethanolamine, n-C18:0) (periplasm) (LPLIPAL1E180pp)
   1-Acyl-sn-glycero-3-phosphoethanolamine (n-C18:0) + H2O => Sn-Glycero-3-phosphoethanolamine + H+ + Octadecanoate (n-C18:0)  (periplasm)
   Genes: E2348C_RS02275

198. Glycerophosphodiester phosphodiesterase (Glycerophosphoethanolamine) (GPDDA2pp), EC 3.1.4.46, 3.1.4.2
   Sn-Glycero-3-phosphoethanolamine + H2O => Ethanolamine + Glycerol 3-phosphate + H+  (periplasm)
   Genes: E2348C_RS12775

199. Phospholipase A2 (phosphatidylethanolamine, n-C18:1) (periplasm) (PLIPA2E181pp)
   H2O + Phosphatidylethanolamine (dioctadec-11-enoyl, n-C18:1) => 1-Acyl-sn-glycero-3-phosphoethanolamine (n-C18:1) + H+ + Octadecenoate (n-C18:1)  (periplasm)
   Genes: E2348C_RS22115

200. Lysophospholipase L1 (2-acylglycerophosphoethanolamine, n-C18:1) (periplasm) (LPLIPAL1E181pp)
   1-Acyl-sn-glycero-3-phosphoethanolamine (n-C18:1) + H2O => Sn-Glycero-3-phosphoethanolamine + H+ + Octadecenoate (n-C18:1)  (periplasm)
   Genes: E2348C_RS02275

201. Acyl-(acyl carrier protein):phosphate acyltransferase (C12:0) (ACPPAT120)
   Dodecanoyl-ACP (n-C12:0ACP) + H+ + Phosphate => Acyl carrier protein + Dodecanoly-phosphate (n-C12:0)  (cytosol)
   Genes: E2348C_RS06325 and E2348C_RS06305

202. Acylphosphatase (C12:0) (APH120)
   Dodecanoly-phosphate (n-C12:0) + H2O => Dodecanoate (n-C12:0) + 2 H+ + Phosphate  (cytosol)
   Genes: E2348C_RS05070

203. Acyl-(acyl carrier protein):phosphate acyltransferase (C14:0) (ACPPAT140)
   H+ + Myristoyl-ACP (n-C14:0ACP) + Phosphate => Acyl carrier protein + Tetradecanoyl-phosphate (n-C14:0)  (cytosol)
   Genes: E2348C_RS06325 and E2348C_RS06305

204. Acylphosphatase (C14:0) (APH140)
   H2O + Tetradecanoyl-phosphate (n-C14:0) => 2 H+ + Phosphate + Tetradecanoate (n-C14:0)  (cytosol)
   Genes: E2348C_RS05070

205. Aldose reductase (acetol) (ALR4x)
   Acetol cytosol + H+ + NADH => (R)-Propane-1,2-diol + NAD+  (cytosol)
   Genes: gldA [E2348C_RS22875]

206. Glycerophosphodiester phosphodiesterase (Glycerophosphocholine) (GPDDA1), EC 3.1.4.46, 3.1.4.2
   Sn-Glycero-3-phosphocholine + H2O => Choline + Glycerol 3-phosphate + H+  (cytosol)
   Genes: E2348C_RS19795

207. Glycerophosphodiester phosphodiesterase (Glycerophosphoserine) (GPDDA3), EC 3.1.4.46
   Glycerophosphoserine + H2O => Glycerol 3-phosphate + H+ + L-Serine  (cytosol)
   Genes: E2348C_RS19795

208. Glycerophosphodiester phosphodiesterase (Glycerophosphoinositol) (GPDDA5), EC 3.1.4.44
   Sn-Glycero-3-phospho-1-inositol + H2O => Glycerol 3-phosphate + H+ + Myo-Inositol  (cytosol)
   Genes: E2348C_RS19795

209. Glycerophosphodiester phosphodiesterase (Glycerophosphocholine) (GPDDA1pp), EC 3.1.4.46, 3.1.4.2
   Sn-Glycero-3-phosphocholine + H2O => Choline + Glycerol 3-phosphate + H+  (periplasm)
   Genes: E2348C_RS12775

210. Glycerophosphodiester phosphodiesterase (Glycerophosphoserine) (GPDDA3pp), EC 3.1.4.46
   Glycerophosphoserine + H2O => Glycerol 3-phosphate + H+ + L-Serine  (periplasm)
   Genes: E2348C_RS12775

211. Glycerophosphodiester phosphodiesterase (Glycerophosphoinositol) (GPDDA5pp), EC 3.1.4.44
   Sn-Glycero-3-phospho-1-inositol + H2O => Glycerol 3-phosphate + H+ + Myo-Inositol  (periplasm)
   Genes: E2348C_RS12775

212. Lysophospholipase L2 (2-acylglycerophosphotidate, n-C12:0) (LPLIPAL2A120), EC 3.1.1.5
   2-dodecanoyl-sn-glycerol 3-phosphate + H2O => Dodecanoate (n-C12:0) + Glycerol 3-phosphate + 2 H+  (cytosol)
   Genes: E2348C_RS22140

213. Lysophospholipase L2 (2-acylglycerophosphotidate, n-C14:0) (LPLIPAL2A140), EC 3.1.1.5
   2-tetradecanoyl-sn-glycerol 3-phosphate + H2O => Glycerol 3-phosphate + 2 H+ + Tetradecanoate (n-C14:0)  (cytosol)
   Genes: E2348C_RS22140

214. Lysophospholipase L2 (2-acylglycerophosphotidate, n-C14:1) (LPLIPAL2A141), EC 3.1.1.5
   2-tetradec-7-enoyl-sn-glycerol 3-phosphate + H2O => Glycerol 3-phosphate + 2 H+ + Tetradecenoate (n-C14:1)  (cytosol)
   Genes: E2348C_RS22140

215. Lysophospholipase L2 (2-acylglycerophosphotidate, n-C16:0) (LPLIPAL2A160), EC 3.1.1.5
   2-hexadecanoyl-sn-glycerol 3-phosphate + H2O => Glycerol 3-phosphate + 2 H+ + Hexadecanoate (n-C16:0)  (cytosol)
   Genes: E2348C_RS22140

216. Lysophospholipase L2 (2-acylglycerophosphotidate, n-C16:1) (LPLIPAL2A161)
   2-hexadec-9-enoyl-sn-glycerol 3-phosphate + H2O => Glycerol 3-phosphate + 2 H+ + Hexadecenoate (n-C16:1)  (cytosol)
   Genes: E2348C_RS22140

217. Lysophospholipase L2 (2-acylglycerophosphotidate, n-C18:0) (LPLIPAL2A180), EC 3.1.1.5
   2-octadecanoyl-sn-glycerol 3-phosphate + H2O => Glycerol 3-phosphate + 2 H+ + Octadecanoate (n-C18:0)  (cytosol)
   Genes: E2348C_RS22140

218. Lysophospholipase L2 (2-acylglycerophosphotidate, n-C18:1) (LPLIPAL2A181)
   2-octadec-11-enoyl-sn-glycerol 3-phosphate + H2O => Glycerol 3-phosphate + 2 H+ + Octadecenoate (n-C18:1)  (cytosol)
   Genes: E2348C_RS22140

219. Phospholipase A2 (phosphatidylethanolamine, n-C12:0) (periplasm) (PLIPA2E120pp)
   H2O + Phosphatidylethanolamine (didodecanoyl, n-C12:0) => 1-Acyl-sn-glycero-3-phosphoethanolamine (n-C12:0) + Dodecanoate (n-C12:0) + H+  (periplasm)
   Genes: E2348C_RS22115

220. Lysophospholipase L1 (2-acylglycerophosphoethanolamine, n-C12:0) (periplasm) (LPLIPAL1E120pp)
   1-Acyl-sn-glycero-3-phosphoethanolamine (n-C12:0) + H2O => Dodecanoate (n-C12:0) + Sn-Glycero-3-phosphoethanolamine + H+  (periplasm)
   Genes: E2348C_RS02275

221. Phospholipase A2 (phosphatidylethanolamine, n-C14:0) (periplasm) (PLIPA2E140pp)
   H2O + Phosphatidylethanolamine (ditetradecanoyl, n-C14:0) => 1-Acyl-sn-glycero-3-phosphoethanolamine (n-C14:0) + H+ + Tetradecanoate (n-C14:0)  (periplasm)
   Genes: E2348C_RS22115

222. Lysophospholipase L1 (2-acylglycerophosphoethanolamine, n-C14:0) (periplasm) (LPLIPAL1E140pp)
   1-Acyl-sn-glycero-3-phosphoethanolamine (n-C14:0) + H2O => Sn-Glycero-3-phosphoethanolamine + H+ + Tetradecanoate (n-C14:0)  (periplasm)
   Genes: E2348C_RS02275

223. Phospholipase A2 (phosphatidylethanolamine, n-C14:1) (periplasm) (PLIPA2E141pp)
   H2O + Phosphatidylethanolamine (ditetradec-7-enoyl, n-C14:1) => 1-Acyl-sn-glycero-3-phosphoethanolamine (n-C14:1) + H+ + Tetradecenoate (n-C14:1)  (periplasm)
   Genes: E2348C_RS22115

224. Lysophospholipase L1 (2-acylglycerophosphoethanolamine, n-C14:1) (periplasm) (LPLIPAL1E141pp)
   1-Acyl-sn-glycero-3-phosphoethanolamine (n-C14:1) + H2O => Sn-Glycero-3-phosphoethanolamine + H+ + Tetradecenoate (n-C14:1)  (periplasm)
   Genes: E2348C_RS02275

225. Phospholipase A2 (phosphatidylethanolamine, n-C16:0) (periplasm) (PLIPA2E160pp)
   H2O + Phosphatidylethanolamine (dihexadecanoyl, n-C16:0) => 1-Acyl-sn-glycero-3-phosphoethanolamine (n-C16:0) + H+ + Hexadecanoate (n-C16:0)  (periplasm)
   Genes: E2348C_RS22115

226. Lysophospholipase L1 (2-acylglycerophosphoethanolamine, n-C16:0) (periplasm) (LPLIPAL1E160pp)
   1-Acyl-sn-glycero-3-phosphoethanolamine (n-C16:0) + H2O => Sn-Glycero-3-phosphoethanolamine + H+ + Hexadecanoate (n-C16:0)  (periplasm)
   Genes: E2348C_RS02275

227. Phospholipase A2 (phosphatidylethanolamine, n-C16:1) (periplasm) (PLIPA2E161pp)
   H2O + Phosphatidylethanolamine (dihexadec-9enoyl, n-C16:1) => 1-Acyl-sn-glycero-3-phosphoethanolamine (n-C16:1) + H+ + Hexadecenoate (n-C16:1)  (periplasm)
   Genes: E2348C_RS22115

228. Lysophospholipase L1 (2-acylglycerophosphoethanolamine, n-C16:1) (periplasm) (LPLIPAL1E161pp)
   1-Acyl-sn-glycero-3-phosphoethanolamine (n-C16:1) + H2O => Sn-Glycero-3-phosphoethanolamine + H+ + Hexadecenoate (n-C16:1)  (periplasm)
   Genes: E2348C_RS02275

229. Phosphatidylglycerol phosphate phosphatase (periplasm, n-C14:0) (PGPP120pp), EC 3.1.3.27
   H2O + Phosphatidylglycerophosphate (didodecanoyl, n-C12:0) => Phosphatidylglycerol (didodecanoyl, n-C12:0) + Phosphate  (periplasm)
   Genes: E2348C_RS01855 or E2348C_RS07820

230. Phospholipase A1 (phosphatidylethanolamine, n-C12:0) (periplasm) (PLIPA1E120pp)
   H2O + Phosphatidylethanolamine (didodecanoyl, n-C12:0) => 2-Acyl-sn-glycero-3-phosphoethanolamine (n-C12:0) + Dodecanoate (n-C12:0) + H+  (periplasm)
   Genes: E2348C_RS22115

231. Phospholipase A1 (phosphatidylethanolamine, n-C14:0) (periplasm) (PLIPA1E140pp)
   H2O + Phosphatidylethanolamine (ditetradecanoyl, n-C14:0) => 2-Acyl-sn-glycero-3-phosphoethanolamine (n-C14:0) + H+ + Tetradecanoate (n-C14:0)  (periplasm)
   Genes: E2348C_RS22115

232. Phospholipase A1 (phosphatidylethanolamine, n-C14:1) (periplasm) (PLIPA1E141pp)
   H2O + Phosphatidylethanolamine (ditetradec-7-enoyl, n-C14:1) => 2-Acyl-sn-glycero-3-phosphoethanolamine (n-C14:1) + H+ + Tetradecenoate (n-C14:1)  (periplasm)
   Genes: E2348C_RS22115

233. Phospholipase A1 (phosphatidylethanolamine, n-C16:0) (periplasm) (PLIPA1E160pp), EC 3.1.1.32
   H2O + Phosphatidylethanolamine (dihexadecanoyl, n-C16:0) => 2-Acyl-sn-glycero-3-phosphoethanolamine (n-C16:0) + H+ + Hexadecanoate (n-C16:0)  (periplasm)
   Genes: E2348C_RS22115

234. Phospholipase A1 (phosphatidylethanolamine, n-C16:1) (periplasm) (PLIPA1E161pp)
   H2O + Phosphatidylethanolamine (dihexadec-9enoyl, n-C16:1) => 2-Acyl-sn-glycero-3-phosphoethanolamine (n-C16:1) + H+ + Hexadecenoate (n-C16:1)  (periplasm)
   Genes: E2348C_RS22115

235. Phospholipase A1 (phosphatidylethanolamine, n-C18:0) (periplasm) (PLIPA1E180pp), EC 3.1.1.32
   H2O + Phosphatidylethanolamine (dioctadecanoyl, n-C18:0) => 2-Acyl-sn-glycero-3-phosphoethanolamine (n-C18:0) + H+ + Octadecanoate (n-C18:0)  (periplasm)
   Genes: E2348C_RS22115

236. Phospholipase A1 (phosphatidylethanolamine, n-C18:1) (periplasm) (PLIPA1E181pp)
   H2O + Phosphatidylethanolamine (dioctadec-11-enoyl, n-C18:1) => 2-Acyl-sn-glycero-3-phosphoethanolamine (n-C18:1) + H+ + Octadecenoate (n-C18:1)  (periplasm)
   Genes: E2348C_RS22115

237. Acyl-(acyl carrier protein):phosphate acyltransferase (C14:1) (ACPPAT141)
   H+ + Phosphate + Cis-tetradec-7-enoyl-[acyl-carrier protein] (n-C14:1) => Acyl carrier protein + Tetradecanoyl-phosphate (n-C14:1)  (cytosol)
   Genes: E2348C_RS06325 and E2348C_RS06305

238. Acylphosphatase (C14:1) (APH141)
   H2O + Tetradecanoyl-phosphate (n-C14:1) => 2 H+ + Phosphate + Tetradecenoate (n-C14:1)  (cytosol)
   Genes: E2348C_RS05070

239. Acyl-(acyl carrier protein):phosphate acyltransferase (C16:0) (ACPPAT160)
   H+ + Palmitoyl-ACP (n-C16:0ACP) + Phosphate => Acyl carrier protein + Hexadecanoyl-phosphate (n-C16:0)  (cytosol)
   Genes: E2348C_RS06325 and E2348C_RS06305

240. Acylphosphatase (C16:0) (APH160)
   H2O + Hexadecanoyl-phosphate (n-C16:0) => 2 H+ + Hexadecanoate (n-C16:0) + Phosphate  (cytosol)
   Genes: E2348C_RS05070

241. Acyl-(acyl carrier protein):phosphate acyltransferase (C16:1) (ACPPAT161)
   H+ + Cis-hexadec-9-enoyl-[acyl-carrier protein] (n-C16:1) + Phosphate => Acyl carrier protein + Hexadecanoyl-phosphate (n-C16:1)  (cytosol)
   Genes: E2348C_RS06325 and E2348C_RS06305

242. Acylphosphatase (C16:1) (APH161)
   H2O + Hexadecanoyl-phosphate (n-C16:1) => 2 H+ + Hexadecenoate (n-C16:1) + Phosphate  (cytosol)
   Genes: E2348C_RS05070

243. Acyl-(acyl carrier protein):phosphate acyltransferase (C18:0) (ACPPAT180)
   H+ + Octadecanoyl-ACP (n-C18:0ACP) + Phosphate => Acyl carrier protein + Octadecanoyl-phosphate (n-C18:0)  (cytosol)
   Genes: E2348C_RS06325 and E2348C_RS06305

244. Acylphosphatase (C18:0) (APH180)
   H2O + Octadecanoyl-phosphate (n-C18:0) => 2 H+ + Octadecanoate (n-C18:0) + Phosphate  (cytosol)
   Genes: E2348C_RS05070

245. Acyl-(acyl carrier protein):phosphate acyltransferase (C18:1) (ACPPAT181)
   H+ + Cis-octadec-11-enoyl-[acyl-carrier protein] (n-C18:1) + Phosphate => Acyl carrier protein + Octadecanoyl-phosphate (n-C18:1)  (cytosol)
   Genes: E2348C_RS06325 and E2348C_RS06305

246. Acylphosphatase (C18:1) (APH181)
   H2O + Octadecanoyl-phosphate (n-C18:1) => 2 H+ + Octadecenoate (n-C18:1) + Phosphate  (cytosol)
   Genes: E2348C_RS05070